Pramipexole
organism not stated, Comparative Toxicogenomics Database, MeSH D000077487

Interactions in context:
- Pramipexole binds to and results in increased activity of DRD2 protein (PMID 10683862, 11261747, 18638507)
- Pramipexole binds to and results in increased activity of DRD3 protein (PMID 11261747, 17356338, 18504692)
